# UDP-3-O-acylglucosamine N-acyltransferase (gene LPXD, UniProt A7H3V3, HMDBP13746)

Organism: Campylobacter jejuni subsp. doylei 269.97
EC: 2.3.1.191
Specific function: Catalyzes the N-acylation of UDP-3-O-acylglucosamine using 3-hydroxyacyl-ACP as the acyl donor. Is involved in the biosynthesis of lipid A, a phosphorylated glycolipid that anchors the lipopolysaccharide to the outer membrane of the cell.
Domains: Hexapep; (PF00132), LpxD (PF04613)

## Associated metabolites
Lipopolysaccharide

## Pathways
Lipopolysaccharide biosynthesis (map00540); LPS lipid A biosynthesis

## Gene Ontology
Biological process: lipid A biosynthetic process
Molecular function: N-acyltransferase activity